Cofactor biosynthesis in Sulfurospirillum multivorans (strain DM 12446 / JCM 15788 / NBRC 109480)

Class: Cofactor biosynthesis

Member: L-serine phosphate decarboxylase, gene SMUL_1544, UniProt P0DV65, EC 4.1.1.-
  O-phospho-L-serine + H(+) = phosphoethanolamine + CO2 [RHEA:69548] PMID:31325159
  Cofactors: pyridoxal 5'-phosphate
  Evidence for the pathway: curator inference (PMID:31325159)
